Biosynthesis of divergolide A, divergolide B, divergolide C, divergolide D in Streptomyces sp. HKI0576

Organism: Streptomyces sp. HKI0576 (NCBI taxon 995841)
Biosynthetic class: PKS, Type I
Locus: HF563079.1
Annotation: completeness complete, quality questionable.

Compounds
divergolide A: C31H39NO8, 553.2676 Da; SMILES CC[C@@H]\1CC[C@]23CC(=O)[C@H]([C@H](O2)C4=CC(=CC(=C4O3)NC(=O)C/C=C(\C(=O)O[C@@H](/C=C1)C(C=C(C)C)O)/C)O)C; bioactivity: antibacterial, cytotoxic; database ids pubchem:102590735, chemspider:27026593
divergolide B: C31H37NO7, 535.2570 Da; SMILES CC[C@@H]1CCC(=O)/C=C\2/C(=CC3=CC(=CC(=C3O2)NC(=O)C/C=C(/C(=O)O[C@H]([C@H](C=C1)O)C=C(C)C)\C)O)C; bioactivity: antibacterial, cytotoxic; database ids pubchem:102590736, chemspider:27026594
divergolide C: C31H35NO8, 549.2363 Da; SMILES CC[C@@H]/1CCC(=O)C2=C3C(=CC(=C2O)C)C(=C4C(=C3O)[C@](C=CC(=O)N4)(C(=O)O[C@H]([C@H](/C=C1)O)C=C(C)C)C)O; bioactivity: antibacterial, cytotoxic; database ids pubchem:102590737, chemspider:27026602
divergolide D: C31H35NO8, 549.2363 Da; SMILES CC[C@@H]/1CC(C2=C3C(=CC(=C2O)C)[C@@]4([C@H](/C=C(\C(=O)O[C@@H](/C=C1)[C@H](C=C(C)C)O)/C)C(=O)NC4=CC3=O)O)C=O; bioactivity: antibacterial, cytotoxic; database ids pubchem:102590738, chemspider:27026603

Genes, in cluster order
divA (CCP20037.1; 438 aa, + strand): divA protein. predicted role: transport
divB (CCP20038.1; 338 aa, - strand): divB protein
divC (CCP20039.1; 320 aa, - strand): divC protein. predicted role: biosynthetic; domains ADH_N, ADH_zinc_N
divD (CCP20040.1; 459 aa, - strand): divD protein. predicted role: biosynthetic; domain order PKS_ER
divE (CCP20041.1; 512 aa, - strand): divE protein. predicted role: biosynthetic, additional
divF (CCP20042.1; 144 aa, - strand): divF protein
divG (CCP20043.1; 387 aa, + strand): divG protein. predicted role: biosynthetic; domain order Aminotran_1_2
divH (CCP20044.1; 354 aa, + strand): divH protein. predicted role: biosynthetic, additional
divI (CCP20045.1; 208 aa, + strand): divI protein. predicted role: biosynthetic, additional
divJ (CCP20046.1; 352 aa, + strand): divJ protein. predicted role: biosynthetic; domains Fe-ADH, DHQ_synthase
divK (CCP20047.1; 5215 aa, + strand): divK protein. predicted role: biosynthetic; domain order CAL_domain - PKS_KR - PKS_PP - PKS_KS(Modular-KS) - PKS_AT - PKS_DH - PKS_KR - ACP - PKS_KS(Modular-KS) - PKS_AT - ACP - PKS_KS(Modular-KS) - PKS_AT - PKS_KR - PKS_PP - PKS_Docking_Cterm
divL1 (CCP20048.1; 2213 aa, + strand): divL1 protein. predicted role: biosynthetic; domain order PKS_KS(Modular-KS) - PKS_AT - PKS_DH - PKS_ER - PKS_KR - PKS_PP - PKS_Docking_Cterm
divL2 (CCP20049.1; 1795 aa, + strand): divL2 protein. predicted role: biosynthetic; domain order PKS_Docking_Nterm - PKS_KS(Modular-KS) - PKS_AT - PKS_DH - PKS_KR - PKS_PP - PKS_Docking_Cterm
divL3 (CCP20050.1; 2200 aa, + strand): divL3 protein. predicted role: biosynthetic; domain order PKS_Docking_Nterm - PKS_KS(Modular-KS) - PKS_AT - PKS_DH - PKS_ER - PKS_KR - ACP - PKS_Docking_Cterm
divM (CCP20051.1; 2747 aa, + strand): divM protein. predicted role: biosynthetic; domain order PKS_KS(Modular-KS) - PKS_AT - PKS_PP - PKS_KS(Modular-KS) - PKS_AT - PKS_DH - PKS_KR - PKS_PP
divN (CCP20052.1; 251 aa, + strand): divN protein
divO (CCP20053.1; 408 aa, + strand): divO protein. predicted role: other
divP (CCP20054.1; 254 aa, + strand): divP protein. predicted role: other
divQ (CCP20055.1; 395 aa, - strand): divQ protein. predicted role: biosynthetic, additional; domains p450
divR (CCP20056.1; 453 aa, + strand): divR protein. predicted role: biosynthetic, additional; domain order PKS_ER
divS (CCP20057.1; 333 aa, + strand): divS protein. predicted role: biosynthetic, additional; domains fabH
divT (CCP20058.1; 286 aa, + strand): divT protein. predicted role: biosynthetic, additional
divU (CCP20059.1; 927 aa, + strand): divU protein. predicted role: regulatory
divV (CCP20060.1; 209 aa, + strand): divV protein. predicted role: biosynthetic, additional; domains PF00881
divW (CCP20061.1; 224 aa, + strand): divW protein
divGNAT (CCP20062.1; 248 aa, + strand): divGNAT protein
divX (CCP20063.1; 399 aa, + strand): divX protein. predicted role: biosynthetic, additional
divY (CCP20064.1; 458 aa, + strand): divY protein. predicted role: biosynthetic, additional
divZ (CCP20065.1; 423 aa, + strand): divZ protein. predicted role: other

Assembly line
Module 0 on divK (PKS trans at starter): ketoreductase - ligase - ACP
Module 1 on divK (PKS modular): ketosynthase - acyltransferase - ketoreductase (stereochemistry A) - dehydratase - ACP
Module 2 on divK (PKS modular): ketosynthase - acyltransferase - ACP
Module 3 on divK (PKS modular): ketosynthase - acyltransferase - ketoreductase (stereochemistry B) - ACP
Module 4 on divL1 (PKS modular): ketosynthase - acyltransferase - ketoreductase (stereochemistry A) - dehydratase - enoylreductase - ACP
Module 5 on divL2 (PKS modular): ketosynthase - acyltransferase - ketoreductase (stereochemistry A) - dehydratase - ACP
Module 6 on divL3 (PKS modular): ketosynthase - acyltransferase - ketoreductase (stereochemistry A) - dehydratase - enoylreductase - ACP
Module 7 on divM (PKS modular): ketosynthase - acyltransferase - ACP
Module 8 on divM (PKS modular): ketosynthase - acyltransferase - ketoreductase (stereochemistry A) - dehydratase - ACP

References: PMID 24867126, PMID 24768719, PMID 21308920, PMID 21506215